BRCA2: innate immunity interactions
Curated in InnateDB. Organism: Homo sapiens.

- BRCA2 interacts with WTIP (physical association). anti bait coimmunoprecipitation, epithelial cell, cervical cancer cell line, PMID 27535760
- Complex of 5 interactors (physical association). anti tag coimmunoprecipitation, embryonic kidney cell line, PMID 14636569
- Complex of 7 interactors (physical association). anti tag coimmunoprecipitation, embryonic kidney cell line, PMID 14636569